One subsystem of Parageobacillus thermoglucosidasius NCIMB 11955 genome-scale model (BioModels BIOMD0000001084), a genome-scale metabolic model of Parageobacillus thermoglucosidasius: 24 reactions and 24 genes.

1. Transport of metabolite glc__D_e
   H2O [cytosol] + ATP [cytosol] + C00029 [extracellular space] -> D-Glucose [cytosol] + H+ [cytosol] + ADP [cytosol] + Orthophosphate [cytosol]
   Genes: RTMO05957
   MetaNetX MNXR100236

2. Transport of metabolite fe2_e
   H2O [cytosol] + ATP [cytosol] + C14818 [extracellular space] -> Fe2+ [cytosol] + H+ [cytosol] + ADP [cytosol] + Orthophosphate [cytosol]
   Genes: RTMO05958
   MetaNetX MNXR99504

3. Transport of L-arabinose via ABC transporter
   H2O [cytosol] + ATP [cytosol] + L-arabinose [extracellular space] -> L-Arabinose [cytosol] + H+ [cytosol] + ADP [cytosol] + Orthophosphate [cytosol]
   Genes: RTMO06005
   MetaNetX MNXR126447

4. Transport of D-xylose via ABC transport
   H2O [cytosol] + ATP [cytosol] + D-xylose [extracellular space] -> D-Xylose [cytosol] + H+ [cytosol] + ADP [cytosol] + Orthophosphate [cytosol]
   Genes: RTMO06006
   MetaNetX MNXR105268

5. Transport of D-galactose via abc transport
   H2O [cytosol] + ATP [cytosol] + D-Galactose [extracellular space] -> D-Galactose [cytosol] + H+ [cytosol] + ADP [cytosol] + Orthophosphate [cytosol]
   Genes: RTMO06007
   MetaNetX MNXR100023

6. Transport of D-Ribose via ABC transport
   H2O [cytosol] + ATP [cytosol] + D-Ribose [extracellular space] -> D-Ribose [cytosol] + H+ [cytosol] + ADP [cytosol] + Orthophosphate [cytosol]
   Genes: RTMO06012
   MetaNetX MNXR104034

7. Transport of Matlose via ABC
   H2O [cytosol] + ATP [cytosol] + Maltose [extracellular space] -> Maltose (malt_c) [cytosol] + H+ [cytosol] + ADP [cytosol] + Orthophosphate [cytosol]
   Genes: RTMO06019
   MetaNetX MNXR101362

8. Transport of Selenate via ABC transport
   H2O [cytosol] + ATP [cytosol] + Selenate [extracellular space] -> H+ [cytosol] + ADP [cytosol] + Orthophosphate [cytosol] + Selenate [cytosol]
   Genes: RTMO06075

9. Transport of Isomaltose via ABC transports
   H2O [cytosol] + ATP [cytosol] + Isomaltose [extracellular space] -> Isomaltose [cytosol] + H+ [cytosol] + ADP [cytosol] + Orthophosphate [cytosol]
   Genes: RTMO06079

10. Transport of L-Valine
   H2O [cytosol] + ATP [cytosol] + L-Valine [extracellular space] -> L-Valine [cytosol] + H+ [cytosol] + ADP [cytosol] + Orthophosphate [cytosol]
   Genes: RTMO06088

11. Transport of L-Leucine
   H2O [cytosol] + ATP [cytosol] + L-Leucine [extracellular space] -> L-Leucine [cytosol] + H+ [cytosol] + ADP [cytosol] + Orthophosphate [cytosol]
   Genes: RTMO06089

12. Transport of L-Isoleucine
   H2O [cytosol] + ATP [cytosol] + L-Isoleucine [extracellular space] -> L-Isoleucine [cytosol] + H+ [cytosol] + ADP [cytosol] + Orthophosphate [cytosol]
   Genes: RTMO06092

13. Transport of L-Cysteine
   H2O [cytosol] + ATP [cytosol] + L-Cysteine [extracellular space] -> H+ [cytosol] + ADP [cytosol] + L-Cysteine [cytosol] + Orthophosphate [cytosol]
   Genes: RTMO06103

14. Transport of L-Lysine
   H2O [cytosol] + ATP [cytosol] + L-Lysine [extracellular space] -> L-Lysine [cytosol] + H+ [cytosol] + ADP [cytosol] + Orthophosphate [cytosol]
   Genes: RTMO06108

15. Transport of L-Arginine
   H2O [cytosol] + ATP [cytosol] + L-Arginine [extracellular space] -> L-Arginine [cytosol] + H+ [cytosol] + ADP [cytosol] + Orthophosphate [cytosol]
   Genes: RTMO06109

16. Transport of L-Histidine
   H2O [cytosol] + ATP [cytosol] + L-Histidine [extracellular space] -> L-Histidine [cytosol] + H+ [cytosol] + ADP [cytosol] + Orthophosphate [cytosol]
   Genes: RTMO06113

17. Transport of L-Aspartate
   H2O [cytosol] + ATP [cytosol] + L-Aspartate [extracellular space] -> L-Aspartate [cytosol] + H+ [cytosol] + ADP [cytosol] + Orthophosphate [cytosol]
   Genes: RTMO06114

18. Transport of L-Glutamate
   H2O [cytosol] + ATP [cytosol] + L-Glutamate [extracellular space] -> L-Glutamate [cytosol] + H+ [cytosol] + ADP [cytosol] + Orthophosphate [cytosol]
   Genes: RTMO06117

19. Transport of L-Glutamine
   H2O [cytosol] + ATP [cytosol] + L-Glutamine [extracellular space] -> L-Glutamine [cytosol] + H+ [cytosol] + ADP [cytosol] + Orthophosphate [cytosol]
   Genes: RTMO06120

20. Transport of L-Proline
   H2O [cytosol] + ATP [cytosol] + L-Proline [extracellular space] -> L-Proline [cytosol] + H+ [cytosol] + ADP [cytosol] + Orthophosphate [cytosol]
   Genes: RTMO06123

21. Glycine betaine transport via ABC transporter
   H2O [cytosol] + ATP [cytosol] + Glycine betaine [extracellular space] -> H+ [cytosol] + ADP [cytosol] + Orthophosphate [cytosol] + Glycine betaine [cytosol]
   Genes: RTMO06156

22. Transport of NO3 via ABC, EC 7.3.2.4
   H2O [cytosol] + ATP [cytosol] + Nitrate [extracellular space] -> Nitrate [cytosol] + H+ [cytosol] + ADP [cytosol] + Orthophosphate [cytosol]
   Genes: RTMO06159

23. Transport of NO2 via ABC, EC 7.3.2.4
   H2O [cytosol] + ATP [cytosol] + Nitrite [extracellular space] -> H+ [cytosol] + Nitrite [cytosol] + ADP [cytosol] + Orthophosphate [cytosol]
   Genes: RTMO06161

24. Transport of urea via ABC
   H2O [cytosol] + ATP [cytosol] + Urea [extracellular space] -> H+ [cytosol] + Urea [cytosol] + ADP [cytosol] + Orthophosphate [cytosol]
   Genes: RTMO06194

Subsystem: 02010 - ABC transporters